MNXR205504: reaction in the MetaNetX namespace

Reaction: (4E)-decenoyl-CoA(4-) (MNXM1105050) = (2E,4Z)-decadienoyl-CoA (MNXM1601)
Not balanced or not checked.

The same reaction in each source database:
- VMH HMR_3321: 4-decenoylcoa => 2 h + 2,4-decadienoylcoa
